AT5G03600, SGNH hydrolase-type esterase superfamily protein (Arabidopsis thaliana)

Lipid-related gene in the LIPID MAPS Proteome Database (LMP010315). Gene ID 831781. UniProt Q9LZS8.

Synonyms: F17C15.20; F17C15_20
Alternate names: SGNH hydrolase-type esterase superfamily protein
EC Number: 3.1.1.-
Similarity: Belongs to the 'GDSL' lipolytic enzyme family. {ECO:0000305}.
GO function: hydrolase activity, acting on ester bonds (IEA)
GO process: lipid catabolic process (IEA)
Domains: Lipase, GDSL